Coconut Oil
Meriones unguiculatus, Comparative Toxicogenomics Database, MeSH D000074263

Coconut Oil results in decreased expression of protein:
- CYP17A1, HSD17B1, HSD3B2 (PMID 39793945)

Coconut Oil results in increased expression of protein:
- ESR1 (PMID 39793945)

Effects on cell and tissue processes:
- Coconut Oil results in increased lipid droplet formation, in Adrenal Cortex (PMID 39793945)
